Variant: GPAA1 deficiency
KEGG variant 8733v1, Homo sapiens
Type: Loss of function
Gene: GPAA1  GPI-anchor transamidase component GPAA1

## Variations
- mutations; OmimVar: 603048

## Networks
- GPI-anchor biosynthesis (nt06018)

## Diseases
- Inherited glycosylphosphatidylinositol deficiencies (H01489)

## References
- Nguyen TTM et al. Mutations in GPAA1, Encoding a GPI Transamidase Complex Protein, Cause Developmental Delay, Epilepsy, Cerebellar Atrophy, and Osteopenia. Am J Hum Genet 101:856-865 (2017) doi:10.1016/j.ajhg.2017.09.020
